exo-alpha-sialidase (GH34 Family) (EC 3.2.1.18): catalytic mechanism

The influenza virus neuramidase is a concanovin A-like lectin/glucanase. This glycoside hydrolase is composed of a central, veta-propeller catalytic domain flanked by two lectin-like domains. NA is involved in the pathogenesis of cholera by removing sialic acid from higher order gangliosides to unmask GM1, the receptor for the cholera toxin. The enzyme catalyses the hydrolysis of glycoside linkages between terminal sialic acids and adjacent sugar moieties. NA presents an excellent target for drug design against cholera.
Reference protein: Neuraminidase, NA (P03472) of Influenza A virus (strain A/Tern/Australia/G70C/1975 H11N9)
Reaction: alpha-N-acetylneuraminyl-(2->3)-beta-D-galactosyl-(1->4)-beta-D-glucosyl-(11')-ceramide (CHEBI:15681) + water (CHEBI:15377) => beta-D-galactosyl-(1->4)-beta-D-glucosyl-(11)-N-acylsphingosine (CHEBI:17950) + N-acetylneuraminic acid (CHEBI:17012)

Catalytic residues:
- Asp152 (Asp151 in PDB 7nn9 chain A, CATH 2.120.10.10): activator, electrostatic stabiliser, increase acidity, increase nucleophilicity, proton acceptor, proton donor
- Glu279 (Glu277 in PDB 7nn9 chain A, CATH 2.120.10.10): activator, electrostatic stabiliser, increase nucleophilicity, promote heterolysis, proton acceptor, proton donor
- Arg372 (Arg371 in PDB 7nn9 chain A, CATH 2.120.10.10): electrostatic stabiliser
- Tyr406 (Tyr406 in PDB 7nn9 chain A, CATH 2.120.10.10): electrostatic stabiliser, nucleofuge, nucleophile, proton acceptor, proton donor
- Arg294 (Arg292 in PDB 7nn9 chain A, CATH 2.120.10.10): electrostatic stabiliser

Mechanism proposal 1 (rating 2 of 3): Binding of the alpha-sialic acid to NA, forming the Michaelis complex. Triad of arginine residues binds to and stabilises the carboxylate group of the substrate by strong ionic interactions with their guanidinium groups. Distortion of the substrate pyranose ring from chair to boat conformation. The glycosidic oxygen is raised from its equatotiral position to point vertically out of the active site and lie close to an Asp 151 carboxylate oxygen. The N-acetyl group of the substrate is firmly bound in the hydrophobic pocket of the enzyme active site, with the C2 carbon forced into planar conformation. The glycerol side chain is hydrogen bonded to Glu 275 through the C8 and C9 hydroxyls. Proton donation to the glycosidic oxygen from a neighbouring water molecule, activated by a hydrogen bond to the Asp 151 residue. Glu 277 activates Tyr 412 for nucleophilic attack by an acid/base interaction between the residues. Tyr 412 is close to, and nucleophilically attacks the anomeric carbon centre of the sialic acid residue. Formation and stabilisation of the endocyclic sialosyl cation transition state. Formation and release of the sialic acid as the alpha-monomer
Step 1. Glu277 activates Tyr412 which attacks C1. The sialyl ketal linkage is broken in an SN2 reaction with Asp151 protonating a water molecule which in turn protonates the leaving group the leaving group.
Step 2. Asp92 activates the water molecule which hydrolyses the tyrosine bound intermediate. Glu277 protonates the departing Tyr412.
Chemical components: intermediate terminated, overall product formed, bimolecular nucleophilic substitution, native state of enzyme regenerated, hydrolysis, overall reactant used, intermediate formation, proton transfer
References: Characterization ofVibrio choleraeNeuraminidase by a Novel Mechanism-Based Fluorescent Labeling Reagent (PMID:16128567); Structural basis of sialyltransferase activity in trypanosomal sialidases (PMID:10619840); Site-directed mutagenesis of catalytic residues of influenza virus neuraminidase as an aid to drug design (PMID:9874196); Structures and mechanisms of glycosyl hydrolases (PMID:8535779); Influenza neuraminidase operates via a nucleophilic mechanism and can be targeted by covalent inhibitors. (PMID:23422659)
